A biochemical reaction

[Equation]
Acetyl-CoA + Aniline <=> CoA + Acetanilide

[Compounds]
- CoA (C00010, C21H36N7O16P3S)
- Acetyl-CoA (C00024, C23H38N7O17P3S)
- Aniline (C00292, C6H7N)
- Acetanilide (C07565, C8H9NO)

[Substrate-product pairs]
- CoA / Acetyl-CoA (RC00004)
- Aniline / Acetanilide (RC00416)

Name of this reaction: acetyl-CoA:arylamine N-acetyltransferase
KEGG reaction R02387

[Enzymes]
- arylamine N-acetyltransferase (EC 2.3.1.5)
